Ganglioside GD1c(NeuGc/NeuGc)(d20:1(4E))

SwissLipids class SLM:000758464.
Synonyms: alpha-N-glycoloylneuraminosyl-(2->8)-alpha-N-glycoloylneuraminosyl-(2->3)-beta-D-galactosyl-(1->3)-N-acetyl-beta-D-galactosaminyl-(1->4)-beta-D-galactosyl-(1->4)-beta-D-glucosyl-(1<->1')-ceramide(d20:1(4E))(2-)
Parent class: alpha-N-glycoloylneuraminosyl-(2->8)-alpha-N-glycoloylneuraminosyl-(2->3)-beta-D-galactosyl-(1->3)-N-acetyl-beta-D-galactosaminyl-(1->4)-beta-D-galactosyl-(1->4)-beta-D-glucosyl-(11')-ceramide(2-)
Formula: C69H115N4O41R
SMILES: O[C@H]1[C@H]([C@H](O[C@H]([C@@H]1O)O[C@@H]2[C@H](O[C@@H](OC[C@@H]([C@@H](/C=C/CCCCCCCCCCCCCCC)O)NC(=O)*)[C@@H]([C@H]2O)O)CO)CO)O[C@H]3[C@@H]([C@H]([C@@H](O)[C@H](O3)CO)O[C@H]4[C@@H]([C@@H](O[C@]5(O[C@]([C@@H]([C@H](C5)O)NC(CO)=O)([C@@H]([C@H](O[C@]6(O[C@]([C@@H]([C@H](C6)O)NC(CO)=O)([C@@H]([C@@H](CO)O)O)[H])C(=O)[O-])CO)O)[H])C([O-])=O)[C@H]([C@H](O4)CO)O)O)NC(C)=O
ChEBI: CHEBI:142090
Lipid structures in the class: 85